Protein tyrosine kinase 6 regulates activation of SRC kinase
Protein tyrosine kinase 6 regulates activation of SRC kinase. Wanian M. Alwanian, et al. J Biol Chem. 2022 Nov;298(11):102584. PMC9663521, F7

PTK6 may enhance SRC signaling downstream of receptor tyrosine kinases. A schematic showing roles of PTK6 and SRC in receptor tyrosine kinase signaling is illustrated. Activation of receptor tyrosine kinases results in recruitment and activation of PTK6 and SRC. PTK6 activates SRC, AKT, FAK, EGFR, SHP2, and ERK1/2. SRC activity appears to be important for the ability of PTK6 to activate the RAS-MAPK pathway through SHP2 activation. Although PTK6 activates AKT independent of SRC or EGFR activity, the activation of EGFR and FAK and possibly other substrates may be promoted by PTK6 through SRC activation.

Automatic matches of the figure's words to Homo sapiens gene names (unchecked): EGFR, SRC, PTK6
Automatic matches of the figure's words to Mus musculus gene names (unchecked): ras, Egfr, Src, Ptk6
